N-ACETYLNEURAMINATE-GLYCOSIDES (cpd27570) in ModelSEED biochemistry

formula C11H17NO9R, charge -1; SMILES *O[C@]1(C(=O)[O-])C[C@H](O)[C@@H](NC(C)=O)[C@H]([C@H](O)[C@H](O)CO)O1

Synonyms: an N-acetyl-alpha-D-neuraminate glycoside

MetaCyc N-ACETYLNEURAMINATE-GLYCOSIDES

Formed in:
- H2O + sialyl-28-sialyl-glycoside <=> Neu5Ac + N-ACETYLNEURAMINATE-GLYCOSIDES (rxn42863, EC 3.2.1.129)
Consumed in:
- N-ACETYLNEURAMINATE-GLYCOSIDES <=> 2,7-Anhydro-alpha-N-acetylneuraminic acid + ALPHA-SIALYL-GROUPS (rxn18943, EC 4.2.2.15)
- N-ACETYLNEURAMINATE-GLYCOSIDES <=> 2,7-Anhydro-alpha-N-acetylneuraminic acid + Alcohols (rxn46938, EC 4.2.2.15)